Autophagy inhibition causes dysregulated miRNA processing and function
RISC in PD: the impact of microRNAs in Parkinson's disease cellular and molecular pathogenesis. Sabrina M. Heman-Ackah, et al. Front Mol Neurosci. 2013;6:40. PMC3834244, F4

Autophagy inhibition causes dysregulated miRNA processing and function. (A) The canonical pathway of miRNA biogenesis is shown leading to the two best characterized actions of miRNA to cause degradation of mRNA targets and interfere with mRNA translation. (B) Recent findings demonstrate that autophagy inhibition leads to break-down of miRNA-free Dicer and AGO2, causing downstream miRNA instability and overexpression of untargeted transcripts (Gibbings et al., , ). *, antisense miRNA strand, which is degraded during processing.

Automatic matches of the figure's words to Homo sapiens gene names (unchecked): AGO2
